MNXR117144: reaction in the MetaNetX namespace

Reaction: diphosphate (MNXM11) + labd-13-en-8alpha-,15 diol (MNXM18977) + Acceptor (MNXM8975) = a reduced two electron carrier (MNXM36) + 8-hydroxycopalyl diphosphate (MNXM4530) + H2O (WATER)
Not balanced or not checked.
Compounds:
- diphosphate (MNXM11; chebi:33019), HO7P2, charge -3, SMILES [H]OP(=O)([O-])OP(=O)([O-])[O-]
- labd-13-en-8alpha-,15 diol (MNXM18977; metacycM:CPD-12746), C20H38O2, charge 0, SMILES CC(CCO)CCC1[C@@]2(C)CCCC(C)(C)C2CC[C@@]1(C)O
- Acceptor (MNXM8975; keggC:C00028)
- a reduced two electron carrier (MNXM36; metacycM:Donor-H2), H4*, charge 0, SMILES [H][*]([H])([H])[H]
- 8-hydroxycopalyl diphosphate (MNXM4530; chebi:64283), C20H35O8P2, charge -3, SMILES C/C(=C\COP(=O)([O-])OP(=O)([O-])[O-])CC[C@@H]1[C@@]2(C)CCCC(C)(C)[C@@H]2CC[C@@]1(C)O
- H2O (WATER; mnx:WATER), H2O, charge 0, SMILES [H]O[H]

The same reaction in each source database:
- MetaCyc RXN-11773: (13E)-8alpha-hydroxylabd-13-en-15-yl diphosphate + H2O + a reduced two electron carrier => labd-13-en-8alpha-,15 diol + diphosphate + an oxidized electron carrier
- ModelSEED rxn47264: H2O + (13E)-8alpha-hydroxylabda-13-en-15-yl diphosphate + Donor-H2 = PPi + Acceptor + labd-13-en-8alpha-,15 diol
